Organism: Homo sapiens

## Subunits
Disrupted in schizophrenia 1 protein (DISC1, UniProt Q9NRI5). Involved in the regulation of multiple aspects of embryonic and adult neurogenesis. Required for neural progenitor proliferation in the ventrical/subventrical zone during embryonic brain development and in the adult dentate gyrus of the hippocampus. Participates in the Wnt-mediated neural progenitor proliferation as a positive regulator by modulating GSK3B activity and CTNNB1 abundance. Plays a role as a modulator of the AKT-mTOR signaling pathway controlling the tempo of the process of newborn neurons integration during adult neurogenesis, including neuron positioning, dendritic development and synapse formation. Inhibits the activation of AKT-mTOR signaling upon interaction with CCDC88A. Regulates the migration of early-born granule cell precursors toward the dentate gyrus during the hippocampal development. Plays a role, together with PCNT, in the microtubule network formation.
Protein ZNF365 (ZNF365, UniProt Q70YC5)

Enzyme or complex: DISC1-ZNF365 complex